Olfr148 (MGI:MGI:2660713)
Organism: Mus musculus
Type: Gene Ontology causal activity model

Annotated activities:
- Or10n1 acts causally upstream of or within G protein-coupled receptor signaling pathway [sequence alignment: PMID 14611657]
- Or10n1 acts causally upstream of or within sensory perception of smell [sequence alignment: PMID 14611657]
- Or10n1 has olfactory receptor activity [sequence alignment: PMID 14611657]
Other statements:
- Or10n1 (located in membrane) [sequence alignment: PMID 14611657]